Pathway: pentose phosphate pathway
Organism: Pseudomonas paraeruginosa (strain DSM 24068 / PA7) (Pseudomonas aeruginosa (strain PA7))

Class: Carbohydrate degradation

Sub-pathway: D-ribose 5-phosphate from D-ribulose 5-phosphate (non-oxidative stage)
Step 1 of 1: Ribose-5-phosphate isomerase A, gene rpiA (PSPA7_0422), UniProt A6UYD2, EC 5.3.1.6
  aldehydo-D-ribose 5-phosphate = D-ribulose 5-phosphate [RHEA:14657]
  Function: Catalyzes the reversible conversion of ribose-5-phosphate to ribulose 5-phosphate.
  Evidence for the pathway: by sequence model

Sub-pathway: D-glyceraldehyde 3-phosphate and beta-D-fructose 6-phosphate from D-ribose 5-phosphate and D-xylulose 5-phosphate (non-oxidative stage)
Step 2 of 3: Transaldolase, gene tal (PSPA7_2361), UniProt A6V3U3, EC 2.2.1.2
  D-sedoheptulose 7-phosphate + D-glyceraldehyde 3-phosphate = D-erythrose 4-phosphate + beta-D-fructose 6-phosphate [RHEA:17053]
  Location: Cytoplasm
  Evidence for the pathway: by sequence model
